MNXR128998: Delta(3)-Delta(2)-enoyl-CoA isomerase

Reaction: (2E)-octenoyl-CoA (MNXM1106007) = (3E)-octenoyl-CoA (MNXM1107666)
Mass and charge balanced.
EC numbers: 5.3.3; 5.3.3.8 (Delta(3)-Delta(2)-enoyl-CoA isomerase)

The same reaction in each source database:
- Rhea 49852: (3E)-octenoyl-CoA = (2E)-octenoyl-CoA
- SABIO-RK 9713: trans-3-Octenoyl-CoA = trans-Oct-2-enoyl-CoA
